Relations of Homo sapiens MMP11 in Comparative Toxicogenomics Database, through Pathway Commons
This database curates links between chemicals and genes. Its gene-to-gene pairs are inferred by rule, often only because both genes are linked to the same chemical, so the cited papers may not show a direct effect.

MMP11 has its expression controlled by INS [PMID 28628672]; JUN [PMID 11978551].
MMP11 is affected by 17beta-estradiol [PMID 17404688, 20226447, 20660070, 21795739, 31614463, 32145629]; 2,2',4,4',5,5'-hexachlorobiphenyl [PMID 23146750]; 2,2',4,4'-Tetrabromodiphenyl ether [PMID 23146750]; 2-methylcholine [PMID 21179406]; 3,3',4,4',5-pentachlorobiphenyl [PMID 23146750, 23196670]; 3,3',5-triiodo-L-thyronine [PMID 19228888, 21815645, 24819616]; 3-isobutyl-1-methyl-7H-xanthine [PMID 28628672]; Aflatoxin B2 alpha [PMID 30157460]; Cirsimarin [PMID 35710092]; Resveratrol [PMID 23557933]; acetaldehyde [PMID 11978551]; acrylamide [PMID 32763439]; aflatoxin B1 [PMID 30157460]; all-trans-retinoic acid [PMID 21934132, 23724009]; benzo[a]pyrene [PMID 21569818, 22316170, 26238291, 27901495, 30157460]; beta-naphthoflavone [PMID 32858204]; bisphenol A [PMID 22574217, 23146750, 25181051, 27685785, 28628672, 30816183 and 4 more]; bisphenol F [PMID 28628672]; cadmium atom [PMID 21120746]; copper(II) sulfate [PMID 19549813]; cyclosporin A [PMID 25562108]; dexamethasone [PMID 28628672]; diethylstilbestrol [PMID 15766595]; doxorubicin [PMID 29803840]; fulvestrant [PMID 31601247].
MMP11 is affected by gamma-linolenic acid [PMID 20664735]; hydrogen peroxide [PMID 12419474]; indometacin [PMID 28628672]; lipopolysaccharide [PMID 35953652]; niclosamide [PMID 36318118]; ochratoxin A [PMID 29098329]; perfluorooctanoic acid [PMID 23146750]; progesterone [PMID 17404688, 20226447, 20660070, 20864642, 21795739]; quercetin [PMID 21632981]; silicon dioxide [PMID 25895662]; silver molecular entity [PMID 29703973]; sunitinib [PMID 31533062]; tert-butyl hydroperoxide [PMID 12419474]; valproic acid [PMID 29154799].